MNXR117665: chitotriose beta-N-acetylglucosaminidase

Reaction: N-acetyl-D-glucosamine (MNXM1105935) + N,N'-diacetylchitobiose (MNXM1106005) = N,N',N''-triacetylchitotriose (MNXM729565) + H2O (WATER)
Mass and charge balanced.
EC numbers: 3.2.1.52 (beta-N-acetylhexosaminidase)

The same reaction in each source database:
- MetaCyc RXN-12626 (chitotriose beta-N-acetylglucosaminidase): N,N',N''-triacetylchitotriose + H2O => N,N'-diacetylchitobiose + N-acetyl-D-glucosamine
- ModelSEED rxn23056 (chitotriose beta-N-acetylglucosaminidase; RXN-12626.c): H2O + chitotriose = N-Acetyl-D-glucosamine + Chitobiose
- ModelSEED rxn23057 (chitotriose beta-N-acetylglucosaminidase; RXN-12626.p): H2O + chitotriose = N-Acetyl-D-glucosamine + Chitobiose
